Pathway: coenzyme A biosynthesis
Organism: Picrophilus torridus (strain ATCC 700027 / DSM 9790 / JCM 10055 / NBRC 100828 / KAW 2/3)

Class: Cofactor biosynthesis

Member: GTP-dependent dephospho-CoA kinase, gene PTO0868, UniProt Q6L0P9, EC 2.7.1.237
  3'-dephospho-CoA + GTP = GDP + CoA + H(+) [RHEA:61156]
  Function: Catalyzes the GTP-dependent phosphorylation of the 3'-hydroxyl group of dephosphocoenzyme A to form coenzyme A (CoA).
  Evidence for the pathway: by sequence model
